copper(II) nitrate
Cyprinus carpio, Comparative Toxicogenomics Database, MeSH C516433

Copper(II) nitrate results in decreased expression of mRNA:
- THRB (PMID 20488257)
